A KEGG ortholog group

[Pathways]
Nitrogen metabolism

[Functional classification]
KEGG pathway modules > Pathway module > Energy metabolism > Nitrogen metabolism > M00530  Dissimilatory nitrate reduction, nitrate => ammonia
KEGG pathway modules > Pathway module > Energy metabolism > Nitrogen metabolism > M00529  Denitrification, nitrate => nitrogen

This ortholog is nitrate reductase 2, delta subunit.
KEGG ortholog K08361
Symbol: narW

[References]
Morozkina EV and Zvyagilskaya RA. Nitrate reductases: structure, functions, and effect of stress factors. Biochemistry (Mosc) 72:1151-60 (2007)
Stolz JF and Basu P. Evolution of nitrate reductase: molecular and structural variations on a common function. Chembiochem 3:198-206 (2002)
